Organism: Bacillus cereus (strain ATCC 14579 / DSM 31 / CCUG 7414 / JCM 2152 / NBRC 15305 / NCIMB 9373 / NCTC 2599 / NRRL B-3711)

Sub-pathway: L-glutamate from L-proline
Step 2 of 2: 1-pyrroline-5-carboxylate dehydrogenase, gene rocA (BC_0344), UniProt Q81IP0, EC 1.2.1.88
  L-glutamate 5-semialdehyde + NAD(+) + H2O = L-glutamate + NADH + 2 H(+) [RHEA:30235]
  Evidence for the pathway: by sequence model

Pathway: L-proline degradation into L-glutamate (amino-acid degradation) in Bacillus cereus (strain ATCC 14579 / DSM 31 / CCUG 7414 / JCM 2152 / NBRC 15305 / NCIMB 9373 / NCTC 2599 / NRRL B-3711).
